Receptor: CCR 1/10
Organism: Homo sapiens

Ligands in cell-cell communication lists:
1. CCL14 / CCL15 (MIP-5 / MIP-1delta): listed by Kirouac 2010